Reaction: Malonyl-CoA + Decanoyl-CoA <-> Coenzyme A + CO2 + 3-Oxododecanoyl-CoA (SABIO-RK)

Saccharomyces cerevisiae: very-long-chain 3-oxoacyl-CoA synthase (EC 2.3.1.199), ELO1 (P39540). Source: Fatty acid elongation in yeast--biochemical characteristics of the enzyme system and isolation of elongation-defective mutants (PMID 9546663).
  - Decanoyl-CoA + Malonyl-CoA => Coenzyme A + 3-Oxododecanoyl-CoA + CO2; recombinant; pH 6.7, 30 °C; Km(Decanoyl-CoA) 0.00083 M, concentration(unknown compound) 1.53 mg/ml, concentration(Decanoyl-CoA) 0 to 0.00011 M, concentration(Malonyl-CoA) 0.00025 M